MARUYAMA-NAKASHITA_SUL-SLIM1_DN
Arabidopsis thaliana, PlantGSEA

Down-regulated by Sulfur and SLIM1 (Table  S1 PubmedID:17114350)

Sulfur is an essential macronutrient required for plant growth. To identify key transcription factors regulating the sulfur assimilatory pathway, we screened Arabidopsis thaliana mutants using a fluorescent reporter gene construct consisting of the sulfur limitation-responsive promoter of the SULTR1;2 sulfate transporter and green fluorescent protein as a background indicator for monitoring plant sulfur responses. The isolated mutant, sulfur limitation1 (slim1), was unable to induce SULTR1;2 transcripts under low-sulfur (¨CS) conditions. Mutations causing the sulfur limitation responseless phenotypes of slim1 were identified in an EIL family transcription factor, ETHYLENE-INSENSITIVE3-LIKE3 (EIL3), whose functional identity with SLIM1 was confirmed by genetic complementation. Sulfate uptake and plant growth on ¨CS were significantly reduced by slim1 mutations but recovered by overexpression of SLIM1. SLIM1 functioned as a central transcriptional regulator, which controlled both the activation of sulfate acquisition and degraDation of glucosinolates under ¨CS conditions. Metabolite analysis indicated sTable accumulation of glucosinolates in slim1 mutants, even under ¨CS conditions, particularly in the molecular species with methylsulfinylalkyl side chains beneficial to human health. Overexpression of SLIM1 and its rice (Oryza sativa) homologs, but no other EIL genes of Arabidopsis, restored the sulfur limitation responseless phenotypes of slim1 mutants, suggesting uniqueness of the SLIM1/EIL3 subgroup members as sulfur response regulators

Authors: Liming Lai and Xijin Ge
Collection: Literature

Genes (29):
ABCI12 AKN2 APS4 AT2G07678 AT2G18910 AT3G01260 AT5G23350 AT5G23360 AT5G41190 ATMG00920 BCAT4 CYP79B2 CYP79B3 CYP83B1 DTA2 FSD1 GRP5 GSTU20 IIL1 IMS2 ISA3 MAM1 MYB34 PTR4 RBP31
RIP5 UGP3 UMAMIT29 ycf15-A
